STX18 (syntaxin 18)
Signalling relations curated in SPIKE. Organism: Homo sapiens.

- Interacts with: DISC1 (Y2H) [PMID 17145710]